Malonyl-CoA biosynthesis in Drimys granadensis

Class: Lipid metabolism

Sub-pathway: malonyl-CoA from acetyl-CoA
Step 1 of 1: Acetyl-coenzyme A carboxylase carboxyl transferase subunit beta, chloroplastic, gene accD, UniProt Q06GY8, EC 2.1.3.15
  N(6)-carboxybiotinyl-L-lysyl-[protein] + acetyl-CoA = N(6)-biotinyl-L-lysyl-[protein] + malonyl-CoA [RHEA:54728]
  Cofactors: Zn(2+)
  Location: Plastid, chloroplast stroma
  Evidence for the pathway: by sequence model
